iMM1415: R Group Synthesis
Organism: Mus musculus
50 reactions.

- 2 Flavin adenine dinucleotide reduced [mitochondria] + 2 H+ [mitochondria] + 2 Nicotinamide adenine dinucleotide phosphate - reduced [mitochondria] + Stearidonyl coenzyme A [cytosol] => 1.125 R group 2 Coenzyme A homo sapiens [cytosol] + 2 Flavin adenine dinucleotide oxidized [mitochondria] + 2 Nicotinamide adenine dinucleotide phosphate [mitochondria]. R group artificial flux, no gene assigned. MetaNetX MNXR142633.
- R group 2 Coenzyme A homo sapiens => Rtotalcoa c in the cytosol. R total flux, no gene assigned. MetaNetX MNXR138802.
- Rtotalcoa c <=> Palmitoyl-CoA (n-C16:0CoA) in the cytosol. R group to palmitate conversion, no gene assigned. MetaNetX MNXR96036.
- Rtotal2coa c <=> Palmitoyl-CoA (n-C16:0CoA) in the cytosol. R group to palmitate conversion, no gene assigned. MetaNetX MNXR96036.
- Rtotal3coa c <=> Palmitoyl-CoA (n-C16:0CoA) in the cytosol. R group to palmitate conversion, no gene assigned. MetaNetX MNXR96036.
- Palmitoyl-CoA (n-C16:0CoA) => R group 1 Coenzyme A homo sapiens in the cytosol. R group artificial flux, no gene assigned. MetaNetX MNXR95969.
- R group 1 Coenzyme A homo sapiens => Rtotalcoa c in the cytosol. R total flux, no gene assigned. MetaNetX MNXR138800.
- Rtotal c + Coenzyme A <=> Rtotalcoa c in the cytosol. R group coenzyme a ligase, no gene assigned. MetaNetX MNXR138062.
- R group 1 Coenzyme A homo sapiens + R group 2 Coenzyme A homo sapiens => 2 Rtotal3coa c in the cytosol. R total flux 3 position, no gene assigned. MetaNetX MNXR138815.
- R total 3 position + Coenzyme A <=> Rtotal3coa c in the cytosol. R group coenzyme a ligase, no gene assigned. MetaNetX MNXR138062.
- R group 2 Coenzyme A homo sapiens + R group 4 Coenzyme A homo sapiens => 2 Rtotal2coa c in the cytosol. R total flux 2 position, no gene assigned. MetaNetX MNXR104111.
- R total 2 position + Coenzyme A <=> Rtotal2coa c in the cytosol. R group coenzyme a ligase, no gene assigned. MetaNetX MNXR138062.
- Dihomo-gamma-linolenyl coenzyme A [cytosol] + 2 Flavin adenine dinucleotide reduced [mitochondria] + H+ [mitochondria] + Nicotinamide adenine dinucleotide phosphate - reduced [mitochondria] => 1.25 R group 2 Coenzyme A homo sapiens [cytosol] + 2 Flavin adenine dinucleotide oxidized [mitochondria] + Nicotinamide adenine dinucleotide phosphate [mitochondria]. R group artificial flux, no gene assigned. MetaNetX MNXR95981.
- C20:4-CoA [cytosol] + 2 Flavin adenine dinucleotide reduced [mitochondria] + 2 H+ [mitochondria] + 2 Nicotinamide adenine dinucleotide phosphate - reduced [mitochondria] => 1.25 R group 2 Coenzyme A homo sapiens [cytosol] + 2 Flavin adenine dinucleotide oxidized [mitochondria] + 2 Nicotinamide adenine dinucleotide phosphate [mitochondria]. R group artificial flux, no gene assigned. MetaNetX MNXR95983.
- Arachidyl coenzyme A => 1.25 R group 2 Coenzyme A homo sapiens in the cytosol. R group artificial flux, no gene assigned. MetaNetX MNXR95985.
- 3 Flavin adenine dinucleotide reduced [mitochondria] + 2 H+ [mitochondria] + 2 Nicotinamide adenine dinucleotide phosphate - reduced [mitochondria] + Timnodonyl coenzyme A [cytosol] => 1.25 R group 2 Coenzyme A homo sapiens [cytosol] + 3 Flavin adenine dinucleotide oxidized [mitochondria] + 2 Nicotinamide adenine dinucleotide phosphate [mitochondria]. R group artificial flux, no gene assigned. MetaNetX MNXR95987.
- Adrenyl coenzyme A [cytosol] + 2 Flavin adenine dinucleotide reduced [mitochondria] + 2 H+ [mitochondria] + 2 Nicotinamide adenine dinucleotide phosphate - reduced [mitochondria] => 1.375 R group 2 Coenzyme A homo sapiens [cytosol] + 2 Flavin adenine dinucleotide oxidized [mitochondria] + 2 Nicotinamide adenine dinucleotide phosphate [mitochondria]. R group artificial flux, no gene assigned. MetaNetX MNXR142635.
- Flavin adenine dinucleotide reduced [mitochondria] + H+ [mitochondria] + Linoleic coenzyme A [cytosol] + Nicotinamide adenine dinucleotide phosphate - reduced [mitochondria] => 1.125 R group 2 Coenzyme A homo sapiens [cytosol] + Flavin adenine dinucleotide oxidized [mitochondria] + Nicotinamide adenine dinucleotide phosphate [mitochondria]. R group artificial flux, no gene assigned. MetaNetX MNXR142637.
- Clupanodonyl CoA [cytosol] + 3 Flavin adenine dinucleotide reduced [mitochondria] + 2 H+ [mitochondria] + 2 Nicotinamide adenine dinucleotide phosphate - reduced [mitochondria] => 1.375 R group 2 Coenzyme A homo sapiens [cytosol] + 3 Flavin adenine dinucleotide oxidized [mitochondria] + 2 Nicotinamide adenine dinucleotide phosphate [mitochondria]. R group artificial flux, no gene assigned. MetaNetX MNXR142639.
- Docosa-4,7,10,13,16-pentaenoyl coenzyme A [cytosol] + 3 Flavin adenine dinucleotide reduced [mitochondria] + 2 H+ [mitochondria] + 2 Nicotinamide adenine dinucleotide phosphate - reduced [mitochondria] => 1.375 R group 2 Coenzyme A homo sapiens [cytosol] + 3 Flavin adenine dinucleotide oxidized [mitochondria] + 2 Nicotinamide adenine dinucleotide phosphate [mitochondria]. R group artificial flux, no gene assigned. MetaNetX MNXR142641.
- Cervonyl coenzyme A [cytosol] + 3 Flavin adenine dinucleotide reduced [mitochondria] + 3 H+ [mitochondria] + 3 Nicotinamide adenine dinucleotide phosphate - reduced [mitochondria] => 1.375 R group 2 Coenzyme A homo sapiens [cytosol] + 3 Flavin adenine dinucleotide oxidized [mitochondria] + 3 Nicotinamide adenine dinucleotide phosphate [mitochondria]. R group artificial flux, no gene assigned. MetaNetX MNXR142643.
- Stearoyl-CoA (n-C18:0CoA) => 1.125 R group 3 Coenzyme A homo sapiens in the cytosol. R group artificial flux, no gene assigned. MetaNetX MNXR142645.
- R group 3 Coenzyme A homo sapiens => Rtotalcoa c in the cytosol. R total flux, no gene assigned. MetaNetX MNXR138804.
- Flavin adenine dinucleotide reduced [mitochondria] + Octadecenoyl-CoA (n-C18:1CoA) [cytosol] => 1.125 R group 3 Coenzyme A homo sapiens [cytosol] + Flavin adenine dinucleotide oxidized [mitochondria]. R group artificial flux, no gene assigned. MetaNetX MNXR142647.
- Flavin adenine dinucleotide reduced [mitochondria] + Vaccenyl coenzyme A [cytosol] => 1.125 R group 3 Coenzyme A homo sapiens [cytosol] + Flavin adenine dinucleotide oxidized [mitochondria]. R group artificial flux, no gene assigned. MetaNetX MNXR142649.
- 2 Flavin adenine dinucleotide reduced [mitochondria] + Linoelaidyl coenzyme A [cytosol] => 1.125 R group 3 Coenzyme A homo sapiens [cytosol] + 2 Flavin adenine dinucleotide oxidized [mitochondria]. R group artificial flux, no gene assigned. MetaNetX MNXR142651.
- Flavin adenine dinucleotide reduced [mitochondria] + Hexadecenoyl-CoA (n-C16:1CoA) [cytosol] => R group 4 Coenzyme A homo sapiens [cytosol] + Flavin adenine dinucleotide oxidized [mitochondria]. R group artificial flux, no gene assigned. MetaNetX MNXR96007.
- R group 4 Coenzyme A homo sapiens => Rtotalcoa c in the cytosol. R total flux, no gene assigned. MetaNetX MNXR138806.
- Flavin adenine dinucleotide reduced [mitochondria] + Octadecenoyl-CoA (n-C18:1CoA) [cytosol] => 1.125 R group 4 Coenzyme A homo sapiens [cytosol] + Flavin adenine dinucleotide oxidized [mitochondria]. R group artificial flux, no gene assigned. MetaNetX MNXR142653.
- Flavin adenine dinucleotide reduced [mitochondria] + Vaccenyl coenzyme A [cytosol] => 1.125 R group 4 Coenzyme A homo sapiens [cytosol] + Flavin adenine dinucleotide oxidized [mitochondria]. R group artificial flux, no gene assigned. MetaNetX MNXR142655.
- 2 Flavin adenine dinucleotide reduced [mitochondria] + Linoelaidyl coenzyme A [cytosol] => 1.125 R group 4 Coenzyme A homo sapiens [cytosol] + 2 Flavin adenine dinucleotide oxidized [mitochondria]. R group artificial flux, no gene assigned. MetaNetX MNXR142657.
- Flavin adenine dinucleotide reduced [mitochondria] + Nervonyl coenzyme A [cytosol] => 1.5 R group 4 Coenzyme A homo sapiens [cytosol] + Flavin adenine dinucleotide oxidized [mitochondria]. R group artificial flux, no gene assigned. MetaNetX MNXR96015.
- Flavin adenine dinucleotide reduced [mitochondria] + Trans-Octadec-2-enoyl-CoA [cytosol] => 1.125 R group 4 Coenzyme A homo sapiens [cytosol] + Flavin adenine dinucleotide oxidized [mitochondria]. R group artificial flux, no gene assigned. MetaNetX MNXR142659.
- Lignocericyl coenzyme A => 1.5 R group 5 Coenzyme A homo sapiens in the cytosol. R group artificial flux, no gene assigned. MetaNetX MNXR96019.
- R group 5 Coenzyme A homo sapiens => Rtotalcoa c in the cytosol. R total flux, no gene assigned. MetaNetX MNXR138808.
- Hexacosanoyl CoA n C260CoA C47H82N7O17P3S => 1.625 R group 5 Coenzyme A homo sapiens in the cytosol. R group artificial flux, no gene assigned. MetaNetX MNXR142661.
- Eicosatetranoyl coenzyme A [cytosol] + 2 Flavin adenine dinucleotide reduced [mitochondria] + 2 H+ [mitochondria] + 2 Nicotinamide adenine dinucleotide phosphate - reduced [mitochondria] => 1.25 R group 5 Coenzyme A homo sapiens [cytosol] + 2 Flavin adenine dinucleotide oxidized [mitochondria] + 2 Nicotinamide adenine dinucleotide phosphate [mitochondria]. R group artificial flux, no gene assigned. MetaNetX MNXR96023.
- 3 Flavin adenine dinucleotide reduced [mitochondria] + 2 H+ [mitochondria] + 2 Nicotinamide adenine dinucleotide phosphate - reduced [mitochondria] + Tetracosapentaenoyl coenzyme A, n-6 [cytosol] => 1.5 R group 5 Coenzyme A homo sapiens [cytosol] + 3 Flavin adenine dinucleotide oxidized [mitochondria] + 2 Nicotinamide adenine dinucleotide phosphate [mitochondria]. R group artificial flux, no gene assigned. MetaNetX MNXR96025.
- 3 Flavin adenine dinucleotide reduced [mitochondria] + 2 H+ [mitochondria] + 2 Nicotinamide adenine dinucleotide phosphate - reduced [mitochondria] + Tetracosapentaenoyl coenzyme A, n-3 [cytosol] => 1.5 R group 5 Coenzyme A homo sapiens [cytosol] + 3 Flavin adenine dinucleotide oxidized [mitochondria] + 2 Nicotinamide adenine dinucleotide phosphate [mitochondria]. R group artificial flux, no gene assigned. MetaNetX MNXR96027.
- 2 Flavin adenine dinucleotide reduced [mitochondria] + 2 H+ [mitochondria] + 2 Nicotinamide adenine dinucleotide phosphate - reduced [mitochondria] + Tetracosatetraenoyl coenzyme A [cytosol] => 1.5 R group 5 Coenzyme A homo sapiens [cytosol] + 2 Flavin adenine dinucleotide oxidized [mitochondria] + 2 Nicotinamide adenine dinucleotide phosphate [mitochondria]. R group artificial flux, no gene assigned. MetaNetX MNXR96029.
- 3 Flavin adenine dinucleotide reduced [mitochondria] + 3 H+ [mitochondria] + 3 Nicotinamide adenine dinucleotide phosphate - reduced [mitochondria] + Tetracosahexaenoyl coenzyme A [cytosol] => 1.5 R group 5 Coenzyme A homo sapiens [cytosol] + 3 Flavin adenine dinucleotide oxidized [mitochondria] + 3 Nicotinamide adenine dinucleotide phosphate [mitochondria]. R group artificial flux, no gene assigned. MetaNetX MNXR96031.
- Flavin adenine dinucleotide reduced [mitochondria] + Trans-Hexadec-2-enoyl-CoA [cytosol] => R group 6 Coenzyme A homo sapiens [cytosol] + Flavin adenine dinucleotide oxidized [mitochondria]. R group artificial flux, no gene assigned. MetaNetX MNXR96033.
- R group 6 Coenzyme A homo sapiens => Rtotalcoa c in the cytosol. R total flux, no gene assigned. MetaNetX MNXR138810.
- Rtotalcoa c <=> Palmitoyl-CoA (n-C16:0CoA) in the mitochondria. R group to palmitate conversion, no gene assigned. MetaNetX MNXR96036.
- Rtotal2coa c <=> Palmitoyl-CoA (n-C16:0CoA) in the mitochondria. R group to palmitate conversion, no gene assigned. MetaNetX MNXR96036.
- Rtotal3coa c <=> Palmitoyl-CoA (n-C16:0CoA) in the mitochondria. R group to palmitate conversion, no gene assigned. MetaNetX MNXR96036.
- Flavin adenine dinucleotide reduced [mitochondria] + Hexadecenoyl-CoA (n-C16:1CoA) [cytosol] => R group 1 Coenzyme A homo sapiens [cytosol] + Flavin adenine dinucleotide oxidized [mitochondria]. R group artificial flux (C16:1), no gene assigned. MetaNetX MNXR95971.
- Tetradecanoyl-CoA (n-C14:0CoA) => 0.875 R group 1 Coenzyme A homo sapiens in the cytosol. R group artificial flux, no gene assigned. MetaNetX MNXR142627.
- 2 Flavin adenine dinucleotide reduced [mitochondria] + H+ [mitochondria] + Alpha-Linolenoyl-CoA [cytosol] + Nicotinamide adenine dinucleotide phosphate - reduced [mitochondria] => 1.125 R group 2 Coenzyme A homo sapiens [cytosol] + 2 Flavin adenine dinucleotide oxidized [mitochondria] + Nicotinamide adenine dinucleotide phosphate [mitochondria]. R group artificial flux (C18:3, n-3), no gene assigned. MetaNetX MNXR142629.
- 2 Flavin adenine dinucleotide reduced [mitochondria] + H+ [mitochondria] + Gamma-linolenoyl-CoA [cytosol] + Nicotinamide adenine dinucleotide phosphate - reduced [mitochondria] => 1.125 R group 2 Coenzyme A homo sapiens [cytosol] + 2 Flavin adenine dinucleotide oxidized [mitochondria] + Nicotinamide adenine dinucleotide phosphate [mitochondria]. R group artificial flux, no gene assigned. MetaNetX MNXR142631.